cyclic AMP-responsive element-binding protein 5
KEGG ortholog K09047
Symbol: CREB5, CREBPA

Pathways
  cGMP-PKG signaling pathway (map04022)
  cAMP signaling pathway (map04024)
  PI3K-Akt signaling pathway (map04151)
  AMPK signaling pathway (map04152)
  Longevity regulating pathway (map04211)
  Adrenergic signaling in cardiomyocytes (map04261)
  TNF signaling pathway (map04668)
  Thermogenesis (map04714)
  Cholinergic synapse (map04725)
  Dopaminergic synapse (map04728)
  map04900 (map04900)
  Insulin secretion (map04911)
  Estrogen signaling pathway (map04915)
  Thyroid hormone synthesis (map04918)
  Glucagon signaling pathway (map04922)
  Aldosterone synthesis and secretion (map04925)
  Relaxin signaling pathway (map04926)
  Cortisol synthesis and secretion (map04927)
  Parathyroid hormone synthesis, secretion and action (map04928)
  Insulin resistance (map04931)
  Cushing syndrome (map04934)
  Growth hormone synthesis, secretion and action (map04935)
  Vasopressin-regulated water reabsorption (map04962)
  Huntington disease (map05016)
  Prion disease (map05020)
  Cocaine addiction (map05030)
  Amphetamine addiction (map05031)
  Alcoholism (map05034)
  Hepatitis B (map05161)
  Human cytomegalovirus infection (map05163)
  Human papillomavirus infection (map05165)
  Human T-cell leukemia virus 1 infection (map05166)
  Viral carcinogenesis (map05203)
  Chemical carcinogenesis - receptor activation (map05207)
  Prostate cancer (map05215)

Functional classification
  KEGG Orthology (KO) > Brite Hierarchies > Protein families: genetic information processing > Transcription factors
  Transcription factors > Eukaryotic type > Basic leucine zipper (bZIP) > AP-1(-like) components, CRE-BP/ATF

Genes in model organisms
  Homo sapiens (human): CREB5
  Mus musculus (house mouse): Creb5
  Rattus norvegicus (rat): Creb5
  Danio rerio (zebrafish): creb5a, creb5b

Cross-references
  GO: 0035497

References
  Nomura N et al. Isolation and characterization of a novel member of the gene family encoding the cAMP response element-binding protein CRE-BP1. J Biol Chem 268:4259-66 (1993) PMID:8440710
  Qi L and Ding Y. Involvement of the CREB5 regulatory network in colorectal cancer metastasis. Yi Chuan 36:679-84 (2014) doi:10.3724/SP.J.1005.2014.0679
